EC 1.3.1.90: tRNA-dihydrouridine(20a/20b) synthase [NAD(P)(+)]

Reaction catalysed:
- 5,6-dihydrouridine(20a) in tRNA + NADP(+) = uridine(20a) in tRNA + NADPH + H(+)
- 5,6-dihydrouridine(20a) in tRNA + NAD(+) = uridine(20a) in tRNA + NADH + H(+)
- 5,6-dihydrouridine(20b) in tRNA + NAD(+) = uridine(20b) in tRNA + NADH + H(+)
- 5,6-dihydrouridine(20b) in tRNA + NADP(+) = uridine(20b) in tRNA + NADPH + H(+)
Comments:
- The enzyme specifically modifies uracil(20a) and uracil(20b) in tRNA.
Class: Oxidoreductases (EC 1.-.-.-) > Acting on the CH-CH group of donors (EC 1.3.-.-) > With NAD(+) or NADP(+) as acceptor (EC 1.3.1.-)
Rhea reactions: 5,6-dihydrouridine(20a) in tRNA + NADP(+) = uridine(20a) in tRNA + NADPH + H(+) (RHEA:53344); 5,6-dihydrouridine(20a) in tRNA + NAD(+) = uridine(20a) in tRNA + NADH + H(+) (RHEA:53348); 5,6-dihydrouridine(20b) in tRNA + NAD(+) = uridine(20b) in tRNA + NADH + H(+) (RHEA:53352); 5,6-dihydrouridine(20b) in tRNA + NADP(+) = uridine(20b) in tRNA + NADPH + H(+) (RHEA:53356)
Cofactors recorded on its proteins: FMN (4)

Swiss-Prot proteins (4 in 4 organisms):
- Homo sapiens (Human): DUS4L (O95620)
- Mus musculus (Mouse): Dus4l (Q32M08)
- Saccharomyces cerevisiae (strain ATCC 204508 / S288c) (Baker's yeast): DUS4 (Q06063)
- Schizosaccharomyces pombe (strain 972 / ATCC 24843) (Fission yeast): dus4 (O74553)
